KLC2 (kinesin light chain 2)
Signalling relations curated in SPIKE. Organism: Homo sapiens.

Interacts with: YWHAQ (Y2H) [PMID 15324660, 17145710, 17353931]; S100A8 (Y2H) [PMID 16169070, 17145710]; YWHAZ [PMID 15161933]; YWHAG (Y2H) [PMID 15324660, 17145710, 17353931]; SFN [PMID 15778465]; COIL (Y2H) [PMID 16713569, 17145710]